MIR640 (Homo sapiens): relations recorded in Comparative Toxicogenomics Database

MIR640 is affected by arsenite(3-) [PMID 22728250].